Acp1: innate immunity interactions
Curated in InnateDB. Organism: Mus musculus.

- Acp1 physically interacts with Ctnnb1 (physical interaction). coimmunoprecipitation, fibroblast, PMID 12438242